Organism: Homo sapiens
Source: UniProt tissue, tissue

Members (9):
1. ACRBP, CDHR2, CRIPTO3, FILIP1L, NAV2, PLA2G3, PTK6, SAMD9, SLC5A8

Category: Colon cancers